# Yersinia YopK to NLRP3 Inflammasome signaling pathway
KEGG network element N00864, Homo sapiens
Type: Pathogen

Definition
YopK -| (NLRP3+PYCARD)

Steps
(1) YopK (yopQ) inhibits (NLRP3+PYCARD).

Perturbants
* K23477 (YopK)  yopQ; protein YopQ

Genes
* NLRP3; NLR family pyrin domain containing 3 (GeneID 114548)
* PYCARD; PYD and CARD domain containing (GeneID 29108)

Network maps
* NLR signaling (nt06521)
* Yersinia (nt06183)

Pathways
* Yersinia infection (hsa05135)

Diseases
* Plague (H00297)
* Yersiniosis (H00298)

References
* Brodsky IE et al. A Yersinia effector protein promotes virulence by preventing inflammasome recognition of the type III secretion system. Cell Host Microbe 7:376-87 (2010) PMID:20478539
